ADAMTS-like protein 1 (gene ADAMTSL1, UniProt Q8N6G6, HMDBP02895, locus 9p21.3); also called ADAMTSL-1, Punctin-1

Organism: Homo sapiens
Type: enzyme
Location: Secreted; extracellular space; extracellular matrix
General function: Involved in metallopeptidase activity
Domains: I-set (PF07679), PLAC (PF08686), TSP_1 (PF00090)

Associated metabolites:
3-O-Sulfogalactosylceramide (d18:1/24:0) (PMID 1527055)

Gene Ontology:
Component: proteinaceous extracellular matrix; extracellular matrix; extracellular region part
Function: peptidase activity; cation binding; peptidase activity, acting on l-amino acid peptides; metallopeptidase activity; zinc ion binding; transition metal ion binding; hydrolase activity; catalytic activity; binding; metal ion binding; ion binding

References:
PMID 14702039, PMID 15489334, PMID 15164053, PMID 12975309, PMID 11805097